Compound: 4,5-Dioxopentanoate
KEGG compound C02800
Also called: 4-Oxoglutarate semialdehyde

## Properties
  Formula: C5H6O4
  Exact mass: 130.0266
  Mol weight: 130.10

## Reactions
  5-Aminolevulinate + Pyruvate <=> 4,5-Dioxopentanoate + L-Alanine (R02271, EC 2.6.1.43)

## Pathways
  Porphyrin metabolism (map00860)

## Cross-references
  PubChem: 5750
  ChEBI: 17204
  PDB-CCD: HKV[PDBj]
  J-GLOBAL: J690.683D
